A KEGG ortholog group

## Reactions catalysed
5-Dehydro-4-deoxy-D-glucuronate <=> (4S)-4,6-Dihydroxy-2,5-dioxohexanoate (R04383)

## Pathways
Pentose and glucuronate interconversions (map00040)
Metabolic pathways (map01100)
Microbial metabolism in diverse environments (map01120)

## Functional classification
Enzymes > 5. Isomerases > 5.3  Intramolecular oxidoreductases > 5.3.1  Interconverting aldoses and ketoses, and related compounds > 5.3.1.17  5-dehydro-4-deoxy-D-glucuronate isomerase

This ortholog is 4-deoxy-L-threo-5-hexosulose-uronate ketol-isomerase.
KEGG ortholog K01815
Symbol: kduI
EC: 5.3.1.17

## Genes in model organisms
Escherichia coli K-12 MG1655: kduI
Bacillus subtilis subsp. subtilis 168: kduI

## Cross-references
COG: COG3717
GO: 0008697

## References
Condemine G and Robert-Baudouy J. Analysis of an Erwinia chrysanthemi gene cluster involved in pectin degradation. Mol Microbiol 5:2191-202 (1991) PMID:1766386
